Pathway figure: Gemcitabine/birinapant effects on upstream regulatory proteins
Paper: Proteomic Analysis of Combined Gemcitabine and Birinapant in Pancreatic Cancer Cells. Xu Zhu, et al. Front Pharmacol. 2018;9:84. PMC5827530, F7
Candidate Homo sapiens genes, from OCR of the figure and alias matching: CLU, CCNB1, CRABP2, EPHA2, EVPL, TPX2, CKAP2, KRT14, ADD1, DUT, PLAU, PPL, WAS, PYCARD, FASN, ABCD3, FAS, PML, HMOX1, PAWR, NOG, EVL, BAX, KRT4, SERPINE1, GSTP1

Caption: Potential gemcitabine/birinapant effects on upstream regulatory proteins. Selected upstream regulator analysis was performed using Ingenuity Pathway Analysis for (A) p53, (B) Myc, and (C) NF-κB. The figure box defines the connections and colors used to signify up- and down-regulation.
